Thyroperoxidase, Inhibition leads to Thyroid hormone synthesis, Decreased
Key event relationship 309, AOP-Wiki
Upstream event: Thyroperoxidase, Inhibition
Downstream event: Thyroid hormone synthesis, Decreased

Taxa (evidence): human (high), rat (high), Xenopus laevis (high), zebrafish (high), fathead minnow (low)
Life stages: All life stages (high)
Sex: Male (high), Female (high)

Part of:
- Inhibition of Thyroperoxidase and Subsequent Adverse Neurodevelopmental Outcomes in Mammals (AOP 42)
- Inhibition of thyroid peroxidase leading to follicular cell adenomas and carcinomas (in rat and mouse) (AOP 119)
- Thyroperoxidase inhibition leading to increased mortality via reduced anterior swim bladder inflation (AOP 159)
- Thyroperoxidase inhibition leading to altered amphibian metamorphosis (AOP 175)
- Inhibition of thyroid peroxidase leading to impaired fertility in fish (AOP 271)
- Thyroperoxidase inhibition leading to altered visual function via altered retinal layer structure (AOP 363)
- Thyroperoxidase inhibition leading to altered visual function via decreased eye size (AOP 364)
- Thyroperoxidase inhibition leading to altered visual function via altered photoreceptor patterning (AOP 365)

Description:
Thyroperoxidase (TPO) is a heme-containing apical membrane protein within the follicular lumen of thyrocytes that acts as the enzymatic catalyst for thyroid hormone (TH) synthesis (Taurog, 2005) across vertebrates. Two commonly used reference chemicals, propylthiouracil (PTU) and methimazole (MMI), are drugs that inhibit the ability of TPO to: a) activate iodine and transfer it to thyroglobulin (Tg) (Davidson et al., 1978); and, b) couple thyroglobulin (Tg)-bound iodotyrosyls to produce Tg-bound thyroxine (T4) and triiodothyronine (T3) (Taurog, 2005).

Weight of evidence:
The weight of evidence supporting a direct linkage between the MIE, TPO inhibition, and the KE of decreased TH synthesis, is strong and supported by more than three decades of research in animals, including humans (Cooper et al., 1982; Cooper et al.,1983; Divi and Doerge, 1994; Fang et al., 2022).

Biological plausibility:
The biological plausibility for this KER is rated Strong. TPO is the only enzyme capable of de novo synthesis of TH. TPO catalyzes several reactions, including the oxidation of iodide, nonspecific iodination of tyrosyl residues of thyroglobulin (Tg) to form monoiodotyrosyl (MIT) or diiodotyrosyl (DIT) residues, and the coupling of these Tg-bound iodotyrosyls to produce Tg-bound T3 and T4 (Divi and Doerge, 1994; Kessler et al., 2008; Ruf et al., 2006; Taurog et al., 1996, 2005). Therefore, inhibition of TPO activity is widely accepted to directly impact TH synthesis.

Empirical evidence:
Empirical support for this KER is strong. There are several papers that have measured alterations in TPO and subsequent effects on TH synthesis across vertebrates. Taurog et al. (1996) showed decreased guicaol activity, decreased bound I125, and subsequent decreases in newly formed T3 and T4 per molecule of Tg, following exposure to PTU, MMI and some antibiotics. There is important evidence in mammals. Following in vivo exposure to PTU in rats (Cooper et al., 1982; 1983), there are concentration and time-dependent decreases in thyroid protein bound iodine and serum T4 and T3 that recovered one month after cessation of PTU exposure. In addition, measures of thyroidal iodine content were highly correlated with intra-thyroidal PTU concentration. Vickers et al. (2012) demonstrated dose- and time- dependent inhibition of TPO activity in both human and rat thyroid homogenates exposed to MMI. Hassan et al. (2017, 2020) and Handa et al. (2021) predicted the level of THs in serum after treatment with PTU and MMI in rats. They developed a quantitative model by comparing dose- response data.
Tietge et al (2010) showed decreases in thyroidal T4 following MMI exposure in Xenopus. Also in Xenopus, Haselman et al (2020) showed decreases in thyroidal iodotyrosines (MIT/DIT) and iodothyronines (T4/T3) following exposure to MMI. Doerge et al (1998) showed that a tryphenylmethane dye, malachite green, inhibited TPO and lowered thyroxine production. A recent paper used a series of benzothiazoles and showed TPO inhibition (guicaol assay) and inhibition of TSH stimulated thyroxine release from Xenopus thyroid gland explant cultures (Hornung et al., 2015).
Additionally, evidence is available from studies investigating responses to TPO inhibitors in fish. For example, Stinckens et al. (2020) showed reduced whole body T4 concentrations in zebrafish larvae exposed to 50 or 100 mg/L methimazole, a potent TPO inhibitor, from immediately after fertilization until 21 or 32 days of age. Exposure to 37 or 111 mg/L propylthiouracil also reduced T4 levels after exposure up to 14, 21 and 32 days in the same study. Walter et al. (2019) showed that propylthiouracil had no effect on T4 levels in 24h old zebrafish, but decreased T4 levels of 72h old zebrafish. This difference is probably due to the onset of embryonic TH production between the age of 24 and 72 hours (Opitz et al., 2011). Stinckens et al. (2016) showed that exposure to 2-mercaptobenzothiazole (MBT), an environmentally relevant TPO inhibitor, decreased whole body T4 levels in continuously exposed 5 and 32 day old zebrafish larvae. Several other studies have also shown that chemically induced Inhibition of TPO results in reduced TH synthesis in zebrafish (Van der Ven et al., 2006; Raldua and Babin, 2009; Liu et al., 2011; Thienpont et al., 2011; Rehberger et al., 2018). Using a TPO knockout line Fang et al. (2022) showed that TPO inhibition abolished the T4 synthesis in 7 dpf zebrafish mutants. A high concentration of MBT also decreased whole body T4 levels in 6 day old fathead minnows, but recovery was observed at the age of 21 days although the fish were kept in the exposure medium (Nelson et al., 2016). Crane et al. (2006) showed decreased T4 levels in 28 day old fathead minnows continuously exposed to 32 or 100 µg/L methimazole.
Temporal Evidence: In mammals, the temporal nature of this KER is applicable to all life stages, including development (Seed et al., 2005). The impact of decreased TPO activity on TH synthesis is similar across all ages in mammals. Good evidence for the temporal relationship of the KER comes from thyroid system modeling (e.g., Degon et al., 2008; Fisher et al., 2013) using data from studies of iodine deficiency and chemicals that inhibit NIS. In addition, there is ample evidence of the temporal impacts of TPO inhibition on TH synthesis, using ex vivo and in vitro measures that demonstrate the time course of inhibition following chemical exposures, including some data from human thyroid microsomes and ex vivo thyroid slices (Vickers et al., 2012). Future work is needed that measures both TPO inhibition and TH production during development.
In oviparous fish such as zebrafish and fathead minnow, the nature of this KER depends on the life stage since the earliest stages of embryonic development rely on maternal THs transferred to the eggs. Embryonic TH synthesis is activated later during embryo-larval development. (See Domain of applicability)
Dose-Response Evidence: Dose-response data is available from a number of studies in mammals that correlate TPO inhibition with decreased TH production measured using a variety of endpoints including iodine organification (e.g., Taurog et al., 1996), inhibition of guicaol oxidation in thyroid microsomes (e.g., Doerge and Chang, 2002), and direct measure of thyroid gland T4 concentrations (e.g., Hornung et al., 2015). However, there is a lack of dose-response data from developmental studies showing direct linkages from TPO inhibition to thyroidal TH synthesis.

Uncertainties and inconsistencies:
While it is clear that TPO inhibition will lead to altered TH synthesis, there is a need for data that will inform quantitative modeling of the relationship between TPO inhibition and the magnitude of effects on TH synthesis.
Data from studies on genistein highlight this uncertainty. Doerge and colleagues have demonstrated that for this compound up to 80% TPO inhibition did not result in decreased serum T4 in rats (Doerge and Chang, 2002). This is not consistent with other prototypical TPO inhibitors (e.g., PTU, MMI). Genistein is however a well-known phytoestrogen and the observed inconsistency may be the result of feedback mechanisms resulting from its estrogenic effect.

Known modulating factors:
Iodine availability will impact the ability of TPO to iodinate tyrosine residues on thyroglobulin. Iodine availability to TPO can be impacted in a number of ways. First, environmental availability of iodine can vary greatly depending on whether and how much iodine exists in surface waters for aquatic organisms (gill respirators) and in the diets of both terrestrial and aquatic organisms. Second, somewhat regardless of iodine availability through environmental uptake (i.e., barring extremely high iodine exposure), iodine is actively transported into the thyroid follicular cell from the blood via sodium-iodide symporter (NIS), which has been shown to be susceptible to inhibition by, for example, perchlorate. As such, iodine availability to TPO is mediated by functional NIS. Finally, iodine is not fully available to TPO on the apical surface of the thyroid follicular cell until it is transported through the apical membrane by pendrin, an anion exchange protein - mutations or inhibition of pendrin could affect iodine availability to TPO.
Hydrogen peroxide is also needed by TPO to mediate the oxidation of iodide, which is produced locally by dual oxidase (DUOX). A mutation or inhibition of DUOX will impact local production of H2O2 leading to lower oxidizing potential of TPO and less organification of iodide.

Quantitative understanding:
In Xenopus laevis, Haselman et al.(2020) demonstrated temporal profiles of thyroidal iodotyrosines (MIT/DIT) and iodothyronines (T4/T3), the products of TPO activity, following exposure to three different model TPO inhibitors (MMI, PTU, MBT) at multiple concentrations. This study established that, in Xenopus, measurable decreases in the products of TPO activity can occur as early as 2 days of exposure during pro-metamorphosis. However, despite consistent profiles of some iodo-species across chemicals, other iodo-species showed inconsistent profiles across chemicals. This highlights the multiple mechanisms of TPO (iodination and coupling) and differential susceptibility to inhibition of those mechanisms depending on the chemical's type of interaction with TPO. The most consistent concentration-response relationship across chemicals and over time was demonstrated by thyroidal T4, which is the most relevant product to subsequent key events. At the highest concentrations tested for each chemical, thyroidal T4 was below detection by 7 days of exposure across all three TPO inhibitors. Keeping in mind that the thyroid gland has follicular lumen space where thyroglobulin/T4 is stored until proteolysis and release to the blood, full inhibition of TPO would result in a delayed measurable response due to the time it takes to deplete stored hormones. Regardless of the delay, the results from this study imply full inhibition of TPO by each of these three chemicals at the highest test concentrations, but would require chemical residue analysis and/or toxicokinetic modeling to relate cellular/tissue concentrations at the site of TPO catalysis to levels of inhibition via Michaelis-Menten kinetic descriptions.
Profiles of thyroidal iodinated species demonstrated by Haselman et al. (2020) across three different TPO inhibitors suggests that a high level of TPO inhibition must occur in order to elicit responses in subsequent key events. Although the level of TPO inhibition is not directly quantifiable from this study, these data suggest that at least 90-100% inhibition was occurring since circulating T4 was not detectable at 10 days of exposure to the highest concentrations of MMI and MBT. However, additional efforts would be necessary to determine the minimum level of TPO inhibition that leads to a measurable decrease in thyroidal T4 and subsequently circulating T4. Furthermore, Hassan et al. (2017, 2020) and Handa et al. (2021) predicted the level of THs in serum after treatment with PTU and MMI in rats. They developed a quantitative model by comparing dose- response data.

Response-response relationship:
There are only a limited number of studies where both TPO inhibition and iodine organification have been measured in vivo, and there is not enough data available to make any definitive quantitative correlations. One in vivo study in rats exposed to the TPO inhibitor genistein found no in vivo impact on serum TH concentrations, even when TPO was inhibited up to 80% (Chang and Doerge, 2000). Genistein is however a well-known phytoestrogen and the observed inconsistency may be the result of feedback mechanisms resulting from its estrogenic effect.
Given that this is an MIE to KE relationship, there is only one response to evaluate in the relationship. Decreased TH synthesis, as measured by responses of iodinated species in the thyroid gland, is the result of TPO inhibition, which cannot be measured directly in vivo.

Time scale:
In vivo, evaluations of TPO inhibition are limited to evaluation of the iodinated species, or products of TPO activity, present in the thyroid gland at a particular time. However, as stated previously, any measurable response in these iodinated species is not a discreet assessment of TPO activity given that the gland maintains storage of hormone in the follicular lumen space and any alteration of TPO activity would be detected once the stores begin to be depleted. In Xenopus laevis, Haselman et al. (2020) showed a decrease in thyroidal iodinated species after only 2 days of exposure to potent TPO inhibitor MMI during thyroid-mediated metamorphosis and within 4 days for PTU and MBT, both model TPO inhibitors. In zebrafish, Walter et al. (2019) reported a similar time frame, namely a decrease in T4 levels at 72 hpf after starting the exposure to PTU at 0-2 hpf. It should be noted that the time-scale is probably depending on the developmental stage and whether the embryo is capable of thyroid hormone synthesis, rather than on the exposure duration.

Feedback loops:
Thyroid stimulating hormone (TSH) released from the pituitary positively regulates the synthesis and release of thyroid hormones from the thyroid gland. As such, when TPO is inhibited and thyroid hormone synthesis is decreased, lower systemic levels of hormone cause feedback from the pituitary via TSH to upregulate a number of processes in the thyroid gland as a means of compensation, including (but not limited to) enhanced gene expression of NIS and thyrocyte cell proliferation (Tietge et al., 2010; Haselman et al., 2020).

Taxonomic applicability:
Taxonomic: This KER is plausibly applicable across vertebrates. Inhibition of TPO activity is widely accepted to directly impact TH synthesis. This is true for both rats and humans, as well as some fishes, frogs and birds. Most of the data supporting a causative relationship between TPO inhibition and altered TH synthesis is derived from animal studies, in vitro thyroid microsomes from rats or pigs, and a limited number of human ex vivo (Nagasaka and Hidaka, 1976; Vickers et al., 2012) and clinical studies. There are data to support that gene mutations in TPO result in congenital hypothyroidism, underscoring the essential role of TPO in human TH synthesis.
Life stage: Applicability to certain life stages may depend on the species and their dependence on maternally transferred THs during the earliest phases of development. The earliest life stages of teleost fish rely on maternally transferred THs to regulate certain developmental processes until embryonic TH synthesis is active (Power et al., 2001). As a result, TPO inhibition is not expected to decrease TH synthesis during these earliest stages of development. Evidence supporting this hypothesis is obtained from a zebrafish TPO knockout line. In homozygous individuals TPO is inhibited from the embryonic developmental stage onwards, resulting in an abolished T4 production in thyroid follicles with phenotypical abnormalities such as reduced swim bladder inflation and growth retardation appearing at 20 dpf but not before 10 dpf (Fang et al., 2022). In zebrafish, Opitz et al. (2011) showed the formation of a first thyroid follicle at 55 hours post fertilization (hpf), Chang et al. (2012) showed a first significant TH increase at 120 hpf and Walter et al. (2019) showed clear TH production already at 72 hpf but did not analyse time points between 24 and 72 hpf. In fathead minnow, a significant increase of whole body TH levels was already observed between 1 and 2 dpf, which corresponds to the appearance of the thyroid anlage at 35 hpf prior to the first observation of thyroid follicles at 58 hpf (Wabuke-Bunoti and Firling, 1983). It is still uncertain when exactly embryonic TH synthesis is activated and how this determines sensitivity to TH system disruptors.
Sex: The KE is plausibly applicable to both sexes. Thyroid hormones are essential in both sexes and the components of the HPT-axis are identical in both sexes. There can however be sex-dependent differences in the sensitivity to the disruption of thyroid hormone levels and the magnitude of the response. In humans, females appear more susceptible to hypothyroidism compared to males when exposed to certain halogenated chemicals (Hernandez‐Mariano et al., 2017; Webster et al., 2014). In adult zebrafish, Liu et al. (2019) showed sex-dependent changes in thyroid hormone levels and mRNA expression of regulatory genes including corticotropin releasing hormone (crh), thyroid stimulating hormone (tsh) and deiodinase 2 after exposure to organophosphate flame retardants. The underlying mechanism of any sex-related differences remains unclear.

References:
Chang HC, Doerge DR. Dietary genistein inactivates rat thyroid peroxidase in vivo without an apparent hypothyroid effect. Toxicol Appl Pharmacol 168:244–252 (2000).
Chang, J., Wang, M., Gui, W., Zhao, Y., Yu, L., Zhu, G., 2012. Changes in Thyroid Hormone Levels during Zebrafish Development. Zoological Science 29, 181-184.
Cooper DS, Kieffer JD, Halpern R, Saxe V, Mover H, Maloof F, Ridgway EC (1983) Propylthiouracil (PTU) pharmacology in the rat. II. Effects of PTU on thyroid function. Endocrinology 113:921-928.
Cooper DS, Saxe VC, Meskell M, Maloof F, Ridgway EC. Acute effects of propylthiouracil (PTU) on thyroidal iodide organification and peripheral iodothyronine deiodination: correlation with serum PTU levels measured by radioimmunoassay. J Clin Endocrinol Metab. 1982 54(1):101-7.
Crane HM, Pickford DB, Hutchinson TH, Brown JA. 2006. The effects of methimazole on development of the fathead minnow, pimephales promelas, from embryo to adult. Toxicological Sciences. 93(2):278-285.
Davidson, B., Soodak, M., Neary, J.T., Strout, H.V., and Kieffer, J.D. (1978). The irreversible inactivation of thyroid peroxidase by methylmercaptoimidazole, thiouracil, and propylthiouracil in vitro and its relationship to in vivo findings. Endocrinology 103:871–882.
Divi, R. L., and Doerge, D. R. (1994). Mechanism-based inactivation of lactoperoxidase and thyroid peroxidase by resorcinol derivatives. Biochemistry 33(32), 9668-74.
Doerge DR, Chang HC, Divi RL, Churchwell Mechanism for inhibition of thyroid peroxidase by leucomalachite green. Chem Res Toxicol. 1998 11(9):1098-104.
Doerge DR, Chang HC. Inactivation of thyroid peroxidase by soy isoflavones, in vitro and in vivo. J Chromatogr B Analyt Technol Biomed Life Sci. 2002 Sep 25;777(1-2):269-79
Fang, Y., Wan, J. P., Zhang, R. J., Sun, F., Yang, L., Zhao, S. X., Dong, M., & Song, H. D. (2022). Tpo knockout in zebrafish partially recapitulates clinical manifestations of congenital hypothyroidism and reveals the involvement of TH in proper development of glucose homeostasis. General and Comparative Endocrinology, 323–324. https://doi.org/10.1016/j.ygcen.2022.114033
Handa S, Hassan I, Gilbert M, El-Masri H. 2021. Mechanistic Computational Model for Extrapolating In Vitro Thyroid Peroxidase (TPO) Inhibition Data to Predict Serum Thyroid Hormone Levels in Rats. Toxicological Sciences 183(1):36-48.
Haselman, J.T., Olker, J.H., Kosian, P.A., Korte, J.J., Swintek, J.A., Denny, J.S., Nichols, J.W., Tietge, J.E., Hornung, M.W. and Degitz, S.J., 2020. Targeted pathway-based in vivo testing using thyroperoxidase inhibition to evaluate plasma thyroxine as a surrogate metric of metamorphic success in model amphibian Xenopus laevis. Toxicological Sciences, 175(2), pp.236-250.
Hassan I, El-Masri H, Ford J, Brennan A, Handa S, Friedman KP, Gilbert ME. 2020. Extrapolating In Vitro Screening Assay Data for Thyroperoxidase Inhibition to Predict Serum Thyroid Hormones in the Rat. Toxicological Sciences 173(2):280-292.
Hassan I, El-Masri H, Kosian PA, Ford J, Degitz SJ, Gilbert ME. 2017. Neurodevelopment and Thyroid Hormone Synthesis Inhibition in the Rat: Quantitative Understanding Within the Adverse Outcome Pathway Framework. Toxicological Sciences 160(1):57-73.
Hernandez-Mariano JA, Torres-Sanchez L, Bassol-Mayagoitia S, Escamilla-Nunez M, Cebrian ME, Villeda-Gutierrez EA, Lopez-Rodriguez G, Felix-Arellano EE, Blanco-Munoz J. 2017. Effect of exposure to p,p '-dde during the first half of pregnancy in the maternal thyroid profile of female residents in a mexican floriculture area. Environmental Research. 156:597-604.
Hornung MW, Kosian PA, Haselman JT, Korte JJ, Challis K, Macherla C, Nevalainen E, Degitz SJ. In Vitro, Ex Vivo, and In Vivo Determination of Thyroid Hormone Modulating Activity of Benzothiazoles.Toxicol Sci. 2015 146(2):254-64.
Kessler, J., Obinger, C., and Eales, G. (2008). Factors influencing the study of peroxidase-generated iodine species and implications for thyroglobulin synthesis. Thyroid 18(7), 769-74, 10.1089/thy.2007.0310.
Liu CS, Zhang XW, Deng J, Hecker M, Al-Khedhairy A, Giesy JP, Zhou BS. 2011. Effects of prochloraz or propylthiouracil on the cross-talk between the hpg, hpa, and hpt axes in zebrafish. Environmental Science & Technology. 45(2):769-775.
Liu XS, Cai Y, Wang Y, Xu SH, Ji K, Choi K. 2019. Effects of tris(1,3-dichloro-2-propyl) phosphate (tdcpp) and triphenyl phosphate (tpp) on sex-dependent alterations of thyroid hormones in adult zebrafish. Ecotoxicology and Environmental Safety. 170:25-32.
Nagasaka, A., and Hidaka, H. (1976). Effect of antithyroid agents 6-propyl-2-thiouracil and 1-mehtyl-2-mercaptoimidazole on human thyroid iodine peroxidase. J. Clin. Endocrinol. Metab. 43:152–158.
Nelson K, Schroeder A, Ankley G, Blackwell B, Blanksma C, Degitz S, Flynn K, Jensen K, Johnson R, Kahl M et al. 2016. Impaired anterior swim bladder inflation following exposure to the thyroid peroxidase inhibitor 2-mercaptobenzothiazole part i: Fathead minnow. Aquatic Toxicology. 173:192-203.
Opitz, R., Maquet, E., Zoenen, M., Dadhich, R., Costagliola, S., 2011. TSH Receptor Function Is Required for Normal Thyroid Differentiation in Zebrafish. Molecular Endocrinology 25, 1579-1599.
Power, D.M., Llewellyn, L., Faustino, M., Nowell, M.A., Bjornsson, B.T., Einarsdottir, I.E., Canario, A.V., Sweeney, G.E., 2001. Thyroid hormones in growth and development of fish. Comp Biochem Physiol C Toxicol Pharmacol 130, 447-459.
Raldua, D., Babin, P.J., 2009. Simple, Rapid Zebrafish Larva Bioassay for Assessing the Potential of Chemical Pollutants and Drugs to Disrupt Thyroid Gland Function. Environmental Science & Technology 43, 6844-6850.
Rehberger, K., Baumann, L., Hecker, M., Braunbeck, T., 2018. Intrafollicular thyroid hormone staining in whole-mount zebrafish (Danio rerio) embryos for the detection of thyroid hormone synthesis disruption. Fish Physiology and Biochemistry 44, 997-1010.
Ruf, J., and Carayon, P. (2006). Structural and functional aspects of thyroid peroxidase. Archives of biochemistry and biophysics 445(2), 269-77, 10.1016/j.abb.2005.06.023.
Stinckens E, Vergauwen L, Blackwell BR, Anldey GT, Villeneuve DL, Knapen D. 2020. Effect of thyroperoxidase and deiodinase inhibition on anterior swim bladder inflation in the zebrafish. Environmental Science & Technology. 54(10):6213-6223.
Stinckens E, Vergauwen L, Schroeder A, Maho W, Blackwell B, Witters H, Blust R, Ankley G, Covaci A, Villeneuve D et al. 2016. Impaired anterior swim bladder inflation following exposure to the thyroid peroxidase inhibitor 2-mercaptobenzothiazole part ii: Zebrafish. Aquatic Toxicology. 173:204-217.
Taurog A. 2005. Hormone synthesis. In: Werner and Ingbar’s The Thyroid: A Fundamental and Clinical Text (Braverman LE, Utiger RD, eds). Philadelphia:Lippincott, Williams and Wilkins, 47–81.
Taurog, A., Dorris, M. L., and Doerge, D. R. (1996). Mechanism of simultaneous iodination and coupling catalyzed by thyroid peroxidase. Archives of biochemistry and biophysics 330(1), 24-32,
Thienpont, B., Tingaud-Sequeira, A., Prats, E., Barata, C., Babin, P.J., Raldua, D., 2011. Zebrafish Eleutheroembryos Provide a Suitable Vertebrate Model for Screening Chemicals that Impair Thyroid Hormone Synthesis. Environmental Science & Technology 45, 7525-7532.
Tietge JE, Butterworth BC, Haselman JT, Holcombe GW, Hornung MW, Korte JJ, Kosian PA, Wolfe M, Degitz SJ. Early temporal effects of three thyroid hormone synthesis inhibitors in Xenopus laevis. Aquat Toxicol. 2010 98(1):44-50
van der Ven LTM, van den Brandhof EJ, Vos JH, Power DM, Wester PW. 2006. Effects of the antithyroid agent propylthiouracil in a partial life cycle assay with zebrafish. Environmental Science & Technology. 40(1):74-81.
Vickers AE, Heale J, Sinclair JR, Morris S, Rowe JM, Fisher RL. Thyroid organotypic rat and human cultures used to investigate drug effects on thyroid function, hormone synthesis and release pathways. Toxicol Appl Pharmacol. 2012 260(1):81-8.
Wabukebunoti MAN, Firling CE. 1983. The prehatching development of the thyroid-gland of the fathead minnow, pimephales-promelas (rafinesque). General and Comparative Endocrinology. 49(2):320-331.
Walter KM, Miller GW, Chen XP, Yaghoobi B, Puschner B, Lein PJ. 2019. Effects of thyroid hormone disruption on the ontogenetic expression of thyroid hormone signaling genes in developing zebrafish (danio rerio). General and Comparative Endocrinology. 272:20-32.
Walter, K.M., Miller, G.W., Chen, X.P., Yaghoobi, B., Puschner, B., Lein, P.J., 2019. Effects of thyroid hormone disruption on the ontogenetic expression of thyroid hormone signaling genes in developing zebrafish (Danio rerio). General and Comparative Endocrinology 272, 20-32.
Webster GM, Venners SA, Mattman A, Martin JW. 2014. Associations between perfluoroalkyl acids (pfass) and maternal thyroid hormones in early pregnancy: A population-based cohort study. Environmental Research. 133:338-347.